coenzyme Q10
Homo sapiens, Comparative Toxicogenomics Database, MeSH C024989

Coenzyme Q10 results in increased expression of protein:
- NDUFB6, NDUFS7 (PMID 19523936)

Interactions in context:
- coenzyme Q10 inhibits the reaction [Lipopolysaccharides results in increased expression of ARAP2 mRNA] (PMID 21370964)
- coenzyme Q10 inhibits the reaction [Lamivudine results in increased secretion of EDN1 protein] (PMID 23640862)
- coenzyme Q10 inhibits the reaction [Tenofovir results in increased secretion of EDN1 protein] (PMID 23640862)
- coenzyme Q10 inhibits the reaction [Zidovudine results in increased secretion of EDN1 protein] (PMID 23640862)
- coenzyme Q10 inhibits the reaction [Lipopolysaccharides results in increased expression of EPS15 mRNA] (PMID 21370964)
- coenzyme Q10 inhibits the reaction [Lipopolysaccharides results in increased expression of ETV3 mRNA] (PMID 21370964)
- coenzyme Q10 inhibits the reaction [Chlorpyrifos results in increased activity of MPO protein] (PMID 26519479)
- [Melatonin co-treated with coenzyme Q10 co-treated with vinpocetine] inhibits the reaction [Chlorpyrifos results in increased activity of MPO protein] (PMID 26519479)
- coenzyme Q10 inhibits the reaction [Lipopolysaccharides results in increased expression of NCOA2 mRNA] (PMID 21370964)
- coenzyme Q10 inhibits the reaction [Galactosamine results in decreased expression of NDUFB6 mRNA] (PMID 19523936)
- coenzyme Q10 inhibits the reaction [Lamivudine results in decreased phosphorylation of NOS3 protein] (PMID 23640862)
- coenzyme Q10 inhibits the reaction [Tenofovir results in decreased phosphorylation of NOS3 protein] (PMID 23640862)
- coenzyme Q10 inhibits the reaction [Zidovudine results in decreased phosphorylation of NOS3 protein] (PMID 23640862)
- coenzyme Q10 inhibits the reaction [Lipopolysaccharides results in increased expression of POU2F1 mRNA] (PMID 21370964)
- coenzyme Q10 inhibits the reaction [Lipopolysaccharides results in increased expression of PPP2R5C mRNA] (PMID 21370964)
- coenzyme Q10 inhibits the reaction [Lipopolysaccharides results in increased expression of PSD3 mRNA] (PMID 21370964)
- coenzyme Q10 inhibits the reaction [1,2,3,4-tetrahydro-1-(phenylmethyl)isoquinoline results in increased expression of SNCA protein] (PMID 15114628)
- coenzyme Q10 inhibits the reaction [Acrolein results in increased expression of SOD2 protein] (PMID 24008411)
- coenzyme Q10 inhibits the reaction [Chlorpyrifos results in increased secretion of TNF protein] (PMID 26519479)
- [Melatonin co-treated with coenzyme Q10 co-treated with vinpocetine] inhibits the reaction [Chlorpyrifos results in increased secretion of TNF protein] (PMID 26519479)

Effects on cell and tissue processes:
- coenzyme Q10 inhibits the reaction [Chlorpyrifos results in decreased acetylcholinesterase activity], in Lymphocytes, Cells, Cultured (PMID 26519479)
- [Melatonin co-treated with coenzyme Q10 co-treated with vinpocetine] inhibits the reaction [Chlorpyrifos results in decreased acetylcholinesterase activity], in Lymphocytes, Cells, Cultured (PMID 26519479)
- coenzyme Q10 inhibits the reaction [Chlorpyrifos results in decreased antioxidant activity], in Lymphocytes, Cells, Cultured (PMID 26519479)
- [Melatonin co-treated with coenzyme Q10 co-treated with vinpocetine] inhibits the reaction [Chlorpyrifos results in decreased antioxidant activity], in Lymphocytes, Cells, Cultured (PMID 26519479)
- coenzyme Q10 inhibits the reaction [Capsaicin results in increased apoptotic process], in B-Lymphocytes, Cell Line (PMID 8891335)
- coenzyme Q10 inhibits the reaction [Chlorpyrifos results in increased apoptotic process], in Lymphocytes, Cells, Cultured (PMID 26519479)
- coenzyme Q10 inhibits the reaction [resiniferatoxin results in increased apoptotic process], in B-Lymphocytes, Cell Line (PMID 8891335)
- [Melatonin co-treated with coenzyme Q10 co-treated with vinpocetine] inhibits the reaction [Chlorpyrifos results in increased apoptotic process], in Lymphocytes, Cells, Cultured (PMID 26519479)
- coenzyme Q10 results in increased cell population proliferation, in Lymphoid Progenitor Cells (PMID 8193603)
- [coenzyme Q10 results in increased oxidation of NAD] which results in increased glycolytic process, in Lymphoid Progenitor Cells (PMID 8193603)
- coenzyme Q10 inhibits the reaction [Chlorpyrifos results in increased membrane lipid catabolic process], in Lymphocytes, Cells, Cultured (PMID 26519479)
- [Melatonin co-treated with coenzyme Q10 co-treated with vinpocetine] inhibits the reaction [Chlorpyrifos results in increased membrane lipid catabolic process], in Lymphocytes, Cells, Cultured (PMID 26519479)
- coenzyme Q10 inhibits the reaction [INS1 protein results in increased micronucleus organization], in Kidney, Epithelial Cells, Cell Line (PMID 30266311)
- coenzyme Q10 inhibits the reaction [INS1 protein results in increased mitochondrial depolarization], in Kidney, Epithelial Cells, Cell Line (PMID 30266311)
